Organism: Homo sapiens
Category: Metabolite Pathway / Metabolic

## Summary
Glutethimide is a drug that is not metabolized by the human body as determined by current research and biotransformer analysis. Glutethimide passes through the liver and is then excreted from the body mainly through the kidney.

## Proteins
Solute carrier organic anion transporter family member 1B1 (SLCO1B1, Q9Y6L6)

## Compounds and other labels in the diagram
Glutethimide; Liver

## References
PMID 29126136, PMID 10358072, PMID 10601278, PMID 10644574

Pathway: Glutethimide Drug Metabolism (SMP0130791)